Operon: cysS
Species: Escherichia coli K-12 MG1655
Database: RegulonDB 14.5
Location: 554611-555996, forward strand
Promoter sequences: the transcription start is the capital letter

Genes in order:
1. cysS (b0526): cysteine—tRNA ligase

Transcription units:
- cysS, from promoter cysSp, start -34 from cysS, sequence gatcggatcatcacgcaatgtatgctgattcgcgcgggaaatatgggtattatacgcaacTcaattacccacacatgtcta. Weak evidence.
